# MFS transporter, OCT family, solute carrier family 22 (organic anion/cation transporter), member 11
KEGG ortholog K08207
Symbol: SLC22A11, OAT4

[Functional classification]
* KEGG Orthology (KO) > Brite Hierarchies > Protein families: signaling and cellular processes > Transporters
* Transporters > Solute carrier family (SLC) > SLC22: Organic cation/anion/zwitterion transporter
* Transporters > Major facilitator superfamily (MFS) > Organic acid transporters > Organic cation transporter (OCT) family

[Genes in model organisms]
* Homo sapiens (human): SLC22A11

[Cross-references]
* GO: 0005452 0015347
* TC: 2.A.1.19.10

[References]
* Cha SH et al. Molecular cloning and characterization of multispecific organic anion transporter 4 expressed in the placenta. J Biol Chem 275:4507-12 (2000) doi:10.1074/jbc.275.6.4507
* Klaassen CD and Aleksunes LM. Xenobiotic, bile acid, and cholesterol transporters: function and regulation. Pharmacol Rev 62:1-96 (2010) doi:10.1124/pr.109.002014
